Protein-Arginine-Aminocarbinol (cpd36768) in ModelSEED biochemistry

formula C9H18N4O3R2, charge 2; SMILES *[NH2+][C@@H](CCC[NH+]=C(N)NC(=O)C(C)O)C(*)=O

Synonyms: N(omega)-(1-hydroxy-2-oxopropyl)-L-arginine residue; an Nomega-(1-hydroxy-2-oxopropyl)-[protein]-L-arginine

MetaCyc Protein-Arginine-Aminocarbinol; ChEBI 131708

Formed in:
- 2-Oxopropanal + Protein-L-Arginines <=> Protein-Arginine-Aminocarbinol (rxn43966)
Consumed in:
- Protein-Arginine-Aminocarbinol <=> Protein-Arginine-Imidazolidine (rxn42302)
- H2O + Protein-Arginine-Aminocarbinol <=> H+ + D-Lactate + Protein-L-Arginines (rxn43209, EC 3.5.1.124)